Tipranavir Action Pathway (SMP0125932, PW127504)

Organism: Homo sapiens
Category: Metabolite Pathway / Drug Action

Summary:
Tipranavir is a sulfonamide-containing dyhydropyrone and a nonpeptidic protease inhibitor used to treat HIV-1 resistant to more than 1 protease inhibitor. Protease inhibitors are almost always used in combination with at least two other anti-HIV drugs. The HIV virus binds and penetrates the host cell. Viral RNA is transcribed into viral DNA via reverse transcriptase. Viral DNA enters the host nucleus and is integrated into the host DNA via integrase. The DNA is then transcribed, creating viral mRNA. Viral mRNA is translater into the gag-pol polyprotein. HIV protease is synthesized as part of the Gag-pol polyprotein, where Gag encodes for the capsid and matrix protein to form the outer protein shell, and Pol encodes for the reverse transcriptase and integrase protein to synthesize and incorporate its genome into host cells. HIV-1 protease cleaves the Gag-pol polyprotein into 66 molecular species, including HIV-1 protease, integrase, and reverse transcriptase. Tipranavir competitively binds to the active site of HIV-1 protease. This inhibition prevents the HIV virion from fully maturing and becoming infective. Using the lipid bilayer of the host cell, a virus is formed and released. The inhibition of HIV-1 protease prevents the necessary molecular species from forming, therefore preventing maturation and activation of viral particles. This forms immature, non-infectious viral particles, therefore, Tipranavir prevents the virus from reproducing.

Compounds and other labels in the diagram:
Inhibition; Magnesium; Protein; Reverse Transcriptase; Tipranavir

References:
PMID 23754941, PMID 16122817, PMID 17712762, PMID 29126136